Pathway figure: Signaling through NLR receptors in lupus
Paper: Nucleic Acid Sensors and Type I Interferon Production in Systemic Lupus Erythematosus. Meena Shrivastav, et al. Front Immunol. 2013;4:319. PMC3791549, Figure 4
Automatic matches of the figure's words to Homo sapiens gene names (unchecked): IFNA10, RELB, IFNA13, IRF3, IFNK, IFNA14, IFNA8, IFNA6, IFNW1, IFNB1, REL, IFNA5, NFKB1, NFKB2, IFNA4, IFNA7, IFNA21, IFNA16, IFNA2, IFNA17, IFNA1, RELA

Caption: Signaling through NLR receptors in lupus. Intracellular DNA following microbial infection or phagocytosis of immune complexes can potentially trigger the assembly of NLRs. The nucleic acid-induced signaling pathway converges on the adaptor STING and the kinase TBK1, which phosphorylates IRF3 to mediate downstream signaling events leading to transcriptional induction of type 1 IFN and other inflammatory cytokines.
